Disease: Macular edema
KEGG disease H01651
Category: Nervous system disease

Macular edema is a common feature of many diseases of the retina, such as intraocular inflammation (uveitis), central or branch retinal vein occlusion, diabetic retinopathy and following cataract extraction. It is characterized by a retinal thickening in the macular area due to the breakdown of the blood-retinal barrier. Extracellular fluid accumulates in the intraretinal area or collects in the subretinal space. In more severe cases, it occurs as cystoid edema with the typical petaloid appearance, and is the leading cause of visual loss. New treatments for macular edema have emerged over the past decade, the most recent and efficacious of which have involved blockage of vascular endothelial growth factor (VEGF) by frequent intravitreal injection of pharmacologic agents.

## Drugs
* Dexamethasone
* Aflibercept
* Ranibizumab
* Faricimab

## Classification
* Human diseases in ICD-11 classification > 09 Diseases of the visual system > Disorders of the eyeball posterior segment > Disorders of the retina > 9B75  Macular disorders

## Cross-references
* ICD-11: 9B75.Y
* MeSH: D008269
* OMIM: 153880

## References
* Rotsos TG and Moschos MM. Cystoid macular edema. Clin Ophthalmol 2:919-30 (2008) doi:10.2147/opth.s4033
* Romero-Aroca P. Managing diabetic macular edema: The leading cause of diabetes blindness. World J Diabetes 2:98-104 (2011) doi:10.4239/wjd.v2.i6.98
* Fardeau C et al. Uveitic macular edema. Eye (Lond) 30:1277-1292 (2016) doi:10.1038/eye.2016.115
* Andreoli MT et al. Feasibility and efficacy of a mass switch from ranibizumab (Lucentis) to bevacizumab (Avastin) for treatment of neovascular age-related macular degeneration. Digit J Ophthalmol 21:1-17 (2015) PMID:27330464 [drug]
